Relations between molecules in a Homo sapiens pathway from INOH.
Pathway Commons derived these pairs by rule from the database's reactions. Any PMIDs belong to those reactions, and may not test the pair. Where INOH names a whole class, such as kinases, every member is listed, tested or not.

- Each of orotidine 5'-phosphate, orotic acid, 5-O-phosphono-alpha-D-ribofuranosyl diphosphate is consumed under control of UMPS.
- orotidine 5'-phosphate is used to produce 5-O-phosphono-alpha-D-ribofuranosyl diphosphate, orotic acid.
- Each of orotic acid, 5-O-phosphono-alpha-D-ribofuranosyl diphosphate is used to produce orotidine 5'-phosphate.
- UMPS controls production of 5-O-phosphono-alpha-D-ribofuranosyl diphosphate, orotic acid, orotidine 5'-phosphate.
- Diphosphate reacts with orotidine 5'-phosphate.
- orotic acid reacts with 5-O-phosphono-alpha-D-ribofuranosyl diphosphate.

Genes (1): UMPS
Small molecules (4): 5-O-phosphono-alpha-D-ribofuranosyl diphosphate; Diphosphate; orotic acid; orotidine 5'-phosphate

Pathway: 5'-Orotidylic acid + Pyrophosphate = Orotic acid + D-5-Phospho-ribosyl 1-diphosphate ( Pentose phosphate cycle )